5-formyldeoxycytosine-5'-triphosphate
Homo sapiens, Comparative Toxicogenomics Database, MeSH C000625642

Interactions in context:
- POLB protein binds to and results in increased metabolism of 5-formyldeoxycytosine-5'-triphosphate (PMID 28862449)

Effects on cell and tissue processes:
- [POLB protein binds to and results in increased metabolism of 5-formyldeoxycytosine-5'-triphosphate] which results in increased DNA modification (PMID 28862449)
